Zaleplon
KEGG compound C07484

Properties
Formula: C17H15N5O
Exact mass: 305.1277
Mol weight: 305.33

Comment
Same as: D00530

Cross-references
CAS: 151319-34-5
PubChem: 9687
NIKKAJI: J575.185C
